MNXR136234: isoheptadecanoyl-phosphatidic acid phosphatase

Reaction: 1,2-diisoheptadecanoyl-sn-glycerol 3-phosphate + H2O = 1,2-Diisoheptadecanoyl-sn-glycerol + phosphate
Not balanced or not checked.
Compounds:
- 1,2-diisoheptadecanoyl-sn-glycerol 3-phosphate (MNXM6580; seedM:cpd15677)
- H2O (WATER; mnx:WATER), H2O, charge 0, SMILES [H]O[H]
- 1,2-Diisoheptadecanoyl-sn-glycerol (MNXM7958; seedM:cpd15701)
- phosphate (MNXM9; chebi:43474), HO4P, charge -2, SMILES [H]OP(=O)([O-])[O-]
EC numbers: 3.1.3.4 (phosphatidate phosphatase)

The same reaction in each source database:
- ModelSEED rxn10238 (isoheptadecanoyl-phosphatidic acid phosphatase): H2O + 1,2-diisoheptadecanoyl-sn-glycerol 3-phosphate = Phosphate + H+ + 1,2-Diisoheptadecanoyl-sn-glycerol
